MNXR173344: Trihexosylceramide galactohydrolase

Reaction: alpha-D-galactose (MNXM1364486) + LacCer (MNXM732114) = Trihexosylceramide (MNXM1371201) + H2O (WATER)
Not balanced or not checked.
Compounds:
- alpha-D-galactose (MNXM1364486; chebi:28061), C6H12O6, charge 0, SMILES OC[C@H]1O[C@H](O)[C@H](O)[C@@H](O)[C@H]1O
- LacCer (MNXM732114; seedM:cpd00947), C31H56NO13*, charge 0, SMILES [*]C(=O)N[C@@H](CO[C@@H]1O[C@H](CO)[C@@H](O[C@@H]2O[C@H](CO)[C@H](O)[C@H](O)[C@H]2O)[C@H](O)[C@H]1O)[C@H](O)/C=C/CCCCCCCCCCCCC
- Trihexosylceramide (MNXM1371201; seedM:cpd02885), C37H66NO18*, charge 0, SMILES [*]C(=O)N[C@@H](CO[C@@H]1O[C@H](CO)[C@@H](O[C@@H]2O[C@H](CO)[C@H](O[C@H]3O[C@H](CO)[C@H](O)[C@H](O)[C@H]3O)[C@H](O)[C@H]2O)[C@H](O)[C@H]1O)[C@H](O)/C=C/CCCCCCCCCCCCC
- H2O (WATER; mnx:WATER), H2O, charge 0, SMILES [H]O[H]
EC numbers: 3.2.1.22 (alpha-galactosidase)

The same reaction in each source database:
- ModelSEED rxn15416 (Trihexosylceramide galactohydrolase; R03618): H2O + Trihexosylceramide = alpha-D-Galactose + LacCer
